Reaction: diphosphate + AMP + Iso-C14:0 ACP = fa1 + ATP + ACP
Not balanced or not checked.
Compounds:
- diphosphate (MNXM11; chebi:33019), HO7P2, charge -3, SMILES [H]OP(=O)([O-])OP(=O)([O-])[O-]
- AMP (MNXM728294; chebi:456215), C10H12N5O7P, charge -2, SMILES NC1=NC=NC2=C1N=CN2[C@@H]1O[C@H](COP(=O)([O-])[O-])[C@@H](O)[C@H]1O
- Iso-C14:0 ACP (MNXM8748; seedM:cpd17011)
- fa1 (MNXM3990; seedM:cpd11430)
- ATP (MNXM3; chebi:30616), C10H12N5O13P3, charge -4, SMILES NC1=NC=NC2=C1N=CN2[C@@H]1O[C@H](COP(=O)([O-])OP(=O)([O-])OP(=O)([O-])[O-])[C@@H](O)[C@H]1O
- ACP (MNXM740696; seedM:cpd11493)

The same reaction in each source database:
- ModelSEED: ATP + fa1 + ACP = PPi + AMP + Iso-C14:0 ACP

Names: acyl-[acyl-carrier-protein] synthetase (n-C14:0); AACPS10; long-chain-fatty-acid--[acyl-carrier-protein] ligase
EC numbers: 6.2.1.20 (long-chain-fatty-acid--[acyl-carrier-protein] ligase)
Source identifiers: ModelSEED rxn13650
MetaNetX MNXR137607
